gpr34b (ZFIN:ZDB-GENE-040823-1)
Organism: Danio rerio
Type: Gene Ontology causal activity model

Annotated activities:
- gpr34b has G protein-coupled receptor activity [PMID 12835326]
- gpr34b acts causally upstream of or within G protein-coupled receptor signaling pathway [PMID 12835326]
Other statements:
- gpr34b (located in plasma membrane) [PMID 12835326]